MAGEA2 (Homo sapiens): relations recorded in Comparative Toxicogenomics Database

MAGEA2 is affected by 5-fluorouracil [PMID 15352031]; aflatoxin B1 [PMID 27153756]; bisphenol A [PMID 36232920]; copper(II) chloride [PMID 17211630]; valproic acid [PMID 29154799].